3-hydroxypropanoate cycle

Source: MetaCyc pathway diagram

Identifier: PWY-5743

Processes:
1. (S)-methylmalonyl-CoA <=> (R)-methylmalonyl-CoA
   catalysed by: methylmalonyl CoA epimerase; methylmalonyl-CoA epimerase; DL-methylmalonyl-CoA racemase (needs or is activated by succinyl-CoA, Fe2+, Co2+, Mn2+) (inhibited by Cd2+, butanoyl-CoA, acetyl-CoA, propanoyl-CoA, glutaryl-CoA, octanoyl-CoA, Zn2+, coenzyme A, malonyl-CoA, EDTA, Cu2+); Epi; methylmalonyl-CoA epimerase [mitochondrial matrix]
2. (R)-methylmalonyl-CoA <=> succinyl-CoA
   catalysed by: methylmalonyl-CoA mutase [mitochondrion]; McmA; ScpA (needs or is activated by adenosylcobalamin) (inhibited by Zn2+, Mn2+); methylmalonyl-CoA mutase (methylmalonyl-CoA mutase large subunit, methylmalonyl-CoA mutase small subunit); methylmalonyl-CoA mutase (MutB, MutA); methylmalonyl-CoA mutase; MCM; methylmalonyl-CoA mutase (methylmalonyl-CoA mutase α subunit, methylmalonyl-CoA mutase β subunit)
3. (S)-malate + succinyl-CoA <=> (S)-malyl-CoA + succinate
   catalysed by: succinyl CoA:L-malate CoA transferase (SmtB, SmtA)
4. (S)-malyl-CoA <=> glyoxylate + acetyl-CoA
   catalysed by: L-malyl-CoA/β-methylmalyl-CoA lyase; Mcl; β-methylmalyl-CoA lyase / malyl-CoA lyase (needs or is activated by Mn2+); MclA (needs or is activated by Mg2+); MclA (needs or is activated by Mg2+) (inhibited by (R)-malyl-CoA); AceB
5. ATP + a [biotin carboxyl-carrier-protein dimer]-N6-biotinyl-L-lysine + hydrogencarbonate => phosphate + H+ + a [carboxyl-carrier protein dimer]-N6-carboxybiotinyl-L-lysine + ADP
   catalysed by: AccC; acetyl-CoA carboxylase 2; acyl CoA carboxylase holoenzyme (acyl CoA carboxylase biotin carboxyl carrier protein subunit, acyl CoA carboxylase biotin carboxylase subunit, acyl CoA carboxylase carboxyltransferase subunit); biotin carboxylase; AccC (inhibited by phosphonoacetate, biotin); acetyl-CoA carboxylase 1; acyl CoA carboxylase (AccC, PccB, AccB)
6. a [carboxyl-carrier protein dimer]-N6-carboxybiotinyl-L-lysine + acetyl-CoA => malonyl-CoA + a [biotin carboxyl-carrier-protein dimer]-N6-biotinyl-L-lysine
   catalysed by: acetyl-CoA carboxyltransferase (acetyl-CoA carboxyltransferase β subunit, At2g38040); acetyl-CoA carboxyltransferase (AccA, AccD) (inhibited by dethiobiotin, moiramide B, a pyrrolidine dione, an acyl-[acyl-carrier protein]); acyl CoA carboxylase (AccC, PccB, AccB) (needs or is activated by Mg2+) (inhibited by malonyl-CoA, coenzyme A, succinyl-CoA, (R)-methylmalonyl-CoA); acetyl-CoA carboxylase 2; acetyl-/propionyl-coenzyme A carboxylase (AccA3, AccD6); acetyl-CoA carboxyltransferase (AccD, AccA); acetyl-CoA carboxylase 1; acyl CoA carboxylase holoenzyme (acyl CoA carboxylase biotin carboxyl carrier protein subunit, acyl CoA carboxylase biotin carboxylase subunit, acyl CoA carboxylase carboxyltransferase subunit)
7. NADPH + H+ + malonyl-CoA <=> NADP+ + 3-oxopropanoate + coenzyme A
   catalysed by: Mcr (needs or is activated by Mg2+, dithioerythritol) (inhibited by iodoacetamide); malonyl-coenzyme A reductase / succinyl-CoA reductase; Mcr (needs or is activated by Ca2+, Mg2+, Fe2+)
8. 3-oxopropanoate + NADPH + H+ => 3-hydroxypropanoate + NADP+
   catalysed by: Mcr; YdfG; NADP-dependent malonate semialdehyde reductase
9. coenzyme A + 3-hydroxypropanoate + ATP => diphosphate + AMP + 3-hydroxypropanoyl-CoA
   catalysed by: Pcs; 3-hydroxypropionyl-CoA synthetase (AMP-forming)
10. 3-hydroxypropanoyl-CoA => H2O + acryloyl-CoA
   catalysed by: 3-hydroxypropionyl-CoA dehydratase; Pcs
11. H+ + NADPH + acryloyl-CoA => propanoyl-CoA + NADP+
   catalysed by: YhdH; Acr; Pcs
12. propanoyl-CoA + ATP + hydrogencarbonate <=> ADP + phosphate + (S)-methylmalonyl-CoA + H+
   catalysed by: propionyl-CoA carboxylase (PccB, PccA); propionyl-CoA carboxylase (propionyl-CoA carboxylase β subunit, propionyl-CoA carboxylase α subunit); propionyl-CoA carboxylase (Propionyl-CoA carboxylase beta chain, mitochondrial, Propionyl-CoA carboxylase alpha chain, mitochondrial); acyl CoA carboxylase holoenzyme (acyl CoA carboxylase biotin carboxyl carrier protein subunit, acyl CoA carboxylase biotin carboxylase subunit, acyl CoA carboxylase carboxyltransferase subunit) (needs or is activated by biotin) (inhibited by succinyl-CoA, malonyl-CoA, coenzyme A); acyl CoA carboxylase (AccC, PccB, AccB); PccB; propionyl-CoA carboxylase [mitochondrial matrix] (inhibited by K+ [mitochondrial matrix], Na+ [mitochondrial matrix])
13. H+ + hydrogencarbonate <=> CO2 + H2O
   catalysed by: β-carbonic anhydrase; CynT (needs or is activated by Zn2+) (inhibited by cyanate, acetazolamide); Cab; CA-I [extracellular region]; carbonate dehydratase [chloroplast]
